Organism: Homo sapiens

Ligands in cell-cell communication lists:
IGFBP3 (Insulin-like growth factor-binding protein 3): listed by CellChatDB v2, CellPhoneDB v5, ConnectomeDB2025, OmniPath ligrecextra; IGFBP signalling; secreted signaling; Signaling by Insulin-like growth factor; ligand-receptor; PMID 20353938
IL13 (Interleukin-13): listed by CellPhoneDB (via LIANA), CellTalkDB, LIANA consensus; PMID 32103204

Receptor: TMEM219
Protein name: Insulin-like growth factor-binding protein 3 receptor